Cobalt-factor III (cpd17535) in ModelSEED biochemistry

formula C43H38CoN4O16, charge -8; SMILES Cc1c2nc(cc3nc(cc4[n-]c(cc5[n-]c1c(CC(=O)[O-])c5CCC(=O)[O-])c(CCC(=O)[O-])c4CC(=O)[O-])[C@@H](CCC(=O)[O-])[C@]3(C)CC(=O)[O-])[C@@H](CCC(=O)[O-])[C@]2(C)CC(=O)[O-].[Co+2]; InChIKey RQHZZQLPDALGEQ-CYGMIEPJSA-D

Synonyms: Co(II)-factor III; {3,3',3'',3'''-[(7S,8S,12S,13S)-3,8,13,17-tetrakis(carboxymethyl)-8,13,15-trimethyl-7,8,12,13-tetrahydroporphyrin-2,7,12,18-tetrayl-kappa(4)N(21),N(22),N(23),N(24)]tetrapropanoato(10-)}cobaltate(8-)

KEGG C17401; MetaCyc COBALT-FACTOR-III; ChEBI 73299

Formed in:
- S-Adenosyl-L-methionine + Cobalt-precorrin 2 <=> S-Adenosyl-homocysteine + H+ + Cobalt-factor III (rxn14270, EC 2.1.1.151)
Consumed in:
- 2 H+ + Cobalt-factor III <=> Cobalt-precorrin 3 (rxn13973)
- S-Adenosyl-L-methionine + Cobalt-factor III + Donor-H2 <=> S-Adenosyl-homocysteine + Cobalt-precorrin 4 + Acceptor (rxn44694, EC 2.1.1.272)
- Cobalt-factor III + Donor-H2 <=> Cobalt-precorrin 3 + Acceptor (rxn48543)
- S-Adenosyl-L-methionine + H+ + Cobalt-factor III + Donor-H2 <=> S-Adenosyl-homocysteine + Cobalt-precorrin 4 + Sulfur-Acceptors (rxn50473)
- S-Adenosyl-L-methionine + H+ + Cobalt-factor III <=> S-Adenosyl-homocysteine + Co(II)-factor IV (rxn52166)